FGFR2: innate immunity interactions
Curated in InnateDB. Organism: Homo sapiens.

- FGFR2 interacts with E2F1 (physical association; FGFR2 dna). chromatin immunoprecipitation assay, epithelial cell, breast adenocarcinoma cell line, PMID 24290378
- FGFR2 interacts with ESR1 (physical association; FGFR2 dna). chromatin immunoprecipitation assay, epithelial cell, breast adenocarcinoma cell line, PMID 24290378
- FGFR2 interacts with FOXA1 (physical association; FGFR2 dna). chromatin immunoprecipitation assay, epithelial cell, medullary breast carcinoma cell, PMID 24290378
- FGFR2 interacts with SHC1 (physical association). anti tag coimmunoprecipitation, epithelial cell, embryonic kidney cell line, PMID 18840094
- GRB2 interacts with FGFR2 (physical association). pull down, epithelial cell, embryonic kidney cell line, PMID 19735729; pull down, PMID 24440983
- GRB2 physically interacts with FGFR2 (physical interaction). isothermal titration calorimetry, PMID 19735729
- SRC interacts with FGFR2 (physical association). anti tag coimmunoprecipitation, epithelial cell, embryonic kidney cell line, PMID 18840094